Published model iJS747: Histidine metabolism
Organism: Geobacter sulfurreducens PCA
10 reactions and 12 genes.
The model file names no subsystems; reactions are grouped by the subsystem or pathway that their identifiers have in BiGG, VMH, KEGG or MetaCyc, so a group may be only a fragment of its pathway.

1. phosphoribosylpyrophosphate synthetase, EC 2.7.6.1
   atp + r5p <-> amp + h + prpp  (cytoplasm)
   Genes: GSU0661

2. ATP phosphoribosyltransferase, EC 2.4.2.17
   atp + prpp -> ppi + prbatp  (cytoplasm)
   Genes: GSU1530 or GSU3101

3. phosphoribosyl-ATP pyrophosphatase, EC 3.6.1.31
   h2o + prbatp -> h + ppi + prbamp  (cytoplasm)
   Genes: GSU3094

4. phosphoribosyl-AMP cyclohydrolase, EC 3.5.4.19
   h2o + h + prbamp -> prfp  (cytoplasm)
   Genes: GSU1531

5. 1-(5-phosphoribosyl)-5-[(5-phosphoribosylamino)methylideneamino)imidazole-4-carboxamide isomerase, EC 5.3.1.16
   prfp <-> prlp  (cytoplasm)
   Genes: GSU3096

6. Imidazole-glycerol-3-phosphate synthase, EC 2.4.2.-, 4.1.3.-, 4.3.2.
   gln-L + prlp -> aicar + eig3p + glu-L + 2 h  (cytoplasm)
   Genes: GSU3095 and GSU3097

7. imidazoleglycerol-phosphate dehydratase, EC 4.2.1.19
   eig3p + h -> h2o + imacp  (cytoplasm)
   Genes: GSU3098

8. histidinol-phosphate transaminase, EC 2.6.1.9
   glu-L + imacp -> akg + h + hisp  (cytoplasm)
   Genes: GSU3099

9. histidinol-phosphatase, EC 3.1.3.15
   h2o + hisp -> histd + pi  (cytoplasm)
   Genes: GSU2084

10. histidinol dehydrogenase, EC 1.1.1.23
   h2o + histd + 2 nad -> 3 h + his-L + 2 nadh  (cytoplasm)
   Genes: GSU3100